EC 1.14.18.1: tyrosinase (BRENDA) (part 20 of 21)
Reaction: 2 L-dopa + O2 = 2 dopaquinone + 2 H2O

Chai, W.M.; Wang, R.; Wei, M.K.; Zou, Z.R.; Deng, R.G.; Liu, W.S.; Peng, Y.Y. Proanthocyanidins extracted from Rhododendron pulchrum leaves as source of tyrosinase inhibitors structure, activity, and mechanism (2015), PLoS ONE, 10, e0145483 .
Organisms: Agaricus bisporus
Natural substrates and products: 2 L-dopa + O2 -> 2 dopaquinone + 2 H2O; tyrosine + O2 -> dopaquinone + H2O
Substrates and products: catechin + O2 -> ?; catechin dimer + O2 -> ?; catechin trimer + O2 -> ?; epicatechin + O2 -> ?; the reactivity, the monomer (catechin/epicatechin) or oligomer (e.g. dimer, trimer) existing in Rhododendron pulchrum proanthocyanidins can take the place of 3,4-dihydroxyphenylalanine
Metals and ions: Cu2+ (required for catalysis, binuclear copper center type 3)
Inhibitors (-): proanthocyanidins extracted from Rhododendron pulchrum fresh leaves, collected from the campus of Jiangxi Normal University (Nanchang, China) in June 2011, are a source of tyrosinase inhibitors, structure, activity, and mechanism, mass spectrometric analysis, overview. Inhibition of monophenolase and diphenolase activity of mushroom tyosinase. Molecular docking of tyrosinase with the ligands using the structure of the oxy tyrosinase from Streptomyces castaneoglobisporus as the initial model for docking simulations; procyanidin; prodelphindin; propelargonidin
Ki: steady-state inhibition kinetics
Function: tyrosinase needs 3,4-dihydroxyphenylalanine to start its monophenol oxidase activity, because of the necessity to reduce Cu2+ to Cu+ because only then the binuclear copper center type 3 of tyrosinase can bind dioxygen to oxidize tyrosine
Source tissue: commercial preparation
pH optimum: 6.8 (assay at)
Temperature optimum: 25 °C (assay at)
Names used: mushroom tyrosinase

Garcia-Jimenez, A.; Teruel-Puche, J.A.; Berna, J.; Rodriguez-Lopez, J.N.; Tudela, J.; Garcia-Canovas, F. Action of tyrosinase on alpha and beta-arbutin A kinetic study (2017), PLoS ONE, 12, e0177330 .
Organisms: Agaricus bisporus
Substrates and products: 4-hexylresorcinol + O2 -> ?; 4-n-butylresorcinol + O2 -> ?; alpha-arbutin + O2 -> ? (alpha-arbutin also has a weaker inhibitory effect on the monophenolase activity of the enzyme, molecular docking, overview. The hydroxyl group establishes hydrogen bonds with the peroxide ion and polar contacts with a copper ion as well as with residues H259 and H263. The aromatic ring position cannot be stabilized by Pi-Pi-interactions); beta-arbutin + O2 -> ? (alpha-arbutin also has a weaker inhibitory effect on the monophenolase activity of the enzyme, molecular docking, overview. The hydroxyl group establishes hydrogen bonds with the peroxide ion and polar contacts with a copper ion as well as with residues H259 and H263. The aromatic ring position cannot be stabilized by Pi-Pi-interactions); ellagic acid + O2 -> ?; hydroquinone + O2 -> ?; the oxy form of tyrosinase (oxytyrosinase) hydroxylates alpha and beta-arbutin in ortho position of the phenolic hydroxyl group, giving rise to a complex formed by met-tyrosinase with the hydroxylated alpha or beta-arbutin. This complex can evolve in two ways: by oxidizing the originated o-diphenol to o-quinone and deoxy-tyrosinase, or by delivering the o-diphenol and met-tyrosinase to the medium, which would produce the self-activation of the system. If 3-methyl-2-benzothiazolinone hydrazone hydrochloride hydrate is used, the o-quinone is attacked, so that it becomes an adduct, which can be oxidized by another molecule of o-quinone, generating o-diphenol in the medium. In this way, the system reaches the steady state and originates a chromophore, which, in turn, has a high absorptivity in the visible spectrum and can be measured. The catalysis cannot be quantified because the quinones generated in both cases are unstable. 3-Methyl-2-benzothiazolinone hydrazone, MBTH, is a very potent nucleophile, which, in its deprotonated form, attacks the o-quinone generated by the action of tyrosinase on alpha- and beta-arbutin. The addition of hydrogen peroxide is required and transforms Em to Eox, which is able to hydroxylate arbutin, although the o-quinone that is originated is unstable; oxyresveratrol + O2 -> ?; rhododendrol + O2 -> ?
Metals and ions: Cu2+ (a copper-containing enzyme)
Activators (+): H2O2 (the addition of hydrogen peroxide transforms Em to Eox, which is able to hydroxylate alpha/beta-arbutin, although the o-quinone that is originated is unstable)
Inhibitors (-): 4-hexylresorcinol; 4-n-butylresorcinol; alpha-arbutin (inhibition of monophenolase activity, the inhibitory activity of beta-arbutin is higher compared to alpha-arbutin, molecular docking, overview. The hydroxyl group establishes hydrogen bonds with the peroxide ion and polar contacts with a copper ion as well as with residues H259 and H263. The aromatic ring position cannot be stabilized by Pi-Pi-interactions); ascorbic acid; beta-arbutin (inhibition of monophenolase activity, the inhibitory activity of beta-arbutin is higher compared to alpha-arbutin, molecular docking, overview. The hydroxyl group establishes hydrogen bonds with the peroxide ion and polar contacts with a copper ion as well as with residues H259 and H263. The aromatic ring position cannot be stabilized by Pi-Pi-interactions); ellagic acid; hydroquinone; the compounds with resorcinol structure can also act as substrates, react with tyrosinase producing reactive quinones; oxyresveratrol
KM: Michaelis-Menten steady-state kinetics; 3 mM for beta-arbutin (pH 7.0, 25°C); 6.5 mM for alpha-arbutin (pH 7.0, 25°C)
kcat: 3.7 s-1 for beta-arbutin (pH 7.0, 25°C); 4.43 s-1 for alpha-arbutin (pH 7.0, 25°C)
Source tissue: commercial preparation
pH optimum: 7 (assay at)
Temperature optimum: 25 °C (assay at)
Names used: mushroom tyrosinase

Ashraf, Z.; Rafiq, M.; Nadeem, H.; Hassan, M.; Afzal, S.; Waseem, M.; Afzal, K.; Latip, J. Carvacrol derivatives as mushroom tyrosinase inhibitors; synthesis, kinetics mechanism and molecular docking studies (2017), PLoS ONE, 12, e0178069 .
Organisms: Agaricus bisporus
Protein: PPO3 (C7FF04)
Natural substrates and products: 2 L-dopa + O2 -> 2 dopaquinone + 2 H2O
Metals and ions: Cu2+ (a copper-containing enzyme)
Inhibitors (-): 2-[2-methyl-5-(propan-2-yl)phenoxy]-2-oxoethyl (2E)-3-(2,4-dihydroxyphenyl)prop-2-enoate (non-competitive inhibitor, binding to the enzyme's binuclear active site is irreversible. The 2-hydroxy group in the compound interacts with amino acid HIS85 which is present in active binding site); 2-[2-methyl-5-(propan-2-yl)phenoxy]-2-oxoethyl (2E)-3-(4-chlorophenyl)prop-2-enoate; 2-[2-methyl-5-(propan-2-yl)phenoxy]-2-oxoethyl (2E)-3-(4-hydroxyphenyl)prop-2-enoate (mixed-type inhibition); 2-[2-methyl-5-(propan-2-yl)phenoxy]-2-oxoethyl (2E)-3-phenylprop-2-enoate; 2-[2-methyl-5-(propan-2-yl)phenoxy]-2-oxoethyl 2,4-dihydroxybenzoate (mixed-type inhibition); 2-[2-methyl-5-(propan-2-yl)phenoxy]-2-oxoethyl 3,4,5-trihydroxybenzoate; 2-[2-methyl-5-(propan-2-yl)phenoxy]-2-oxoethyl 3,4-dihydroxybenzoate; 2-[2-methyl-5-(propan-2-yl)phenoxy]-2-oxoethyl 3,5-dihydroxybenzoate; 2-[2-methyl-5-(propan-2-yl)phenoxy]-2-oxoethyl 3-hydroxybenzoate; 2-[2-methyl-5-(propan-2-yl)phenoxy]-2-oxoethyl 4-hydroxybenzoate; kojic acid; carvacrol derivatives as mushroom tyrosinase inhibitors, synthesis, kinetics mechanism and molecular docking studies using crystal structure of mushroom tyrosinase, PDB ID 2Y9X, overview
Ki: inhibition kinetic analysis and mechanism, overview
IC50: 0.0000167 mM for 2-[2-methyl-5-(propan-2-yl)phenoxy]-2-oxoethyl (2E)-3-(2,4-dihydroxyphenyl)prop-2-enoate (pH 6.8, 25°C); 0.0065 mM for 2-[2-methyl-5-(propan-2-yl)phenoxy]-2-oxoethyl (2E)-3-(4-hydroxyphenyl)prop-2-enoate (pH 6.8, 25°C); 0.0067 mM for 2-[2-methyl-5-(propan-2-yl)phenoxy]-2-oxoethyl 2,4-dihydroxybenzoate (pH 6.8, 25°C); 0.0067 mM for 2-[2-methyl-5-(propan-2-yl)phenoxy]-2-oxoethyl (2E)-3-(4-chlorophenyl)prop-2-enoate (pH 6.8, 25°C); 0.0077 mM for 2-[2-methyl-5-(propan-2-yl)phenoxy]-2-oxoethyl (2E)-3-phenylprop-2-enoate (pH 6.8, 25°C); 0.0149 mM for 2-[2-methyl-5-(propan-2-yl)phenoxy]-2-oxoethyl 3-hydroxybenzoate (pH 6.8, 25°C); 0.0149 mM for 2-[2-methyl-5-(propan-2-yl)phenoxy]-2-oxoethyl 4-hydroxybenzoate (pH 6.8, 25°C); 0.0159 mM for 2-[2-methyl-5-(propan-2-yl)phenoxy]-2-oxoethyl 3,4-dihydroxybenzoate (pH 6.8, 25°C); 0.0652 mM for 2-[2-methyl-5-(propan-2-yl)phenoxy]-2-oxoethyl 3,4,5-trihydroxybenzoate (pH 6.8, 25°C); 0.0938 mM for 2-[2-methyl-5-(propan-2-yl)phenoxy]-2-oxoethyl 3,5-dihydroxybenzoate (pH 6.8, 25°C)
Source tissue: commercial preparation
pH optimum: 6.8 (assay at)
Temperature optimum: 25 °C (assay at)
Names used: mushroom tyrosinase

Garcia-Jimenez, A.; Teruel-Puche, J.A.; Garcia-Ruiz, P.A.; Saura-Sanmartin, A.; Berna, J.; Garcia-Canovas, F.; Rodriguez-Lopez, J.N. Structural and kinetic considerations on the catalysis of deoxyarbutin by tyrosinase (2017), PLoS ONE, 12, e0187845 .
Organisms: Agaricus bisporus
Protein: PPO3 (C7FF04)
Substrates and products: beta-arbutin + O2 -> ?; deoxyarbutin + O2 -> ? (oxytyrosinase is able to hydroxylate deoxyarbutin and finishes the catalytic cycle by oxidizing the formed o-diphenol to quinone, while the enzyme becomes deoxytyrosinase, which evolves to oxytyrosinase in the presence of oxygen. deoxyarbutin can alsio act as enzyme inhibitor. This compound is the only one described that does not release o-diphenol after the hydroxylation step. Oxytyrosinase hydroxylates the deoxyarbutin in ortho position of the phenolic hydroxyl group by means of an aromatic electrophilic substitution. As the oxygen orbitals and the copper atoms are not coplanar, but in axial/equatorial position, the concerted oxidation/reduction cannot occur and the release of a copper atom to bind again in coplanar position, enabling the oxidation/reduction or release of the o-diphenol from the active site to the medium. In the case of deoxyarbutin, the o-diphenol formed is repulsed by the water due to its hydrophobicity, and so can bind correctly and be oxidized to a quinone before being released); tyrosinase uses molecular oxygen as cosubstrate to catalyse the ortho-hydroxylation of monophenols to o-diphenols (monophenolase activity), and the oxidation of o-diphenols to o-quinones (diphenolase activity)
Metals and ions: Cu2+ (a copper-containing enzyme, the catalytic centre of tyrosinase has two copper atoms each coordinated with three histidine residues. These copper atoms have different oxidation and coordination modes, depending on the enzymatic form: Cu2+Cu2+ in Em (metatyrosinase), Cu1+Cu1+ in Ed (deoxytyrosinase), and Cu2+Cu2+O22- in Eox (oxytyrosinase))
Inhibitors (-): ascorbic acid; beta-arbutin (competitive); deoxyarbutin (competitive, a potent inhibitor of tyrosinase that can also act as substrate of the enzyme, shows membrane breaking and toxicity towards melanosomes, induces hydroxyl free radicals. Inhibition mechanism, overview); deoxyfuran; fluorodeoxyarbutin; hydroquinone (shows membrane breaking and toxicity towards melanosomes, and induces hydroxyl free radicals); thiodeoxyarbutin
Ki: 0.04 mM for deoxyarbutin (inhibition of diphenolase activity, pH and temperature not specified in the publication); 0.078 mM for deoxyarbutin (inhibition of monophenolase activity, pH and temperature not specified in the publication); 0.9 mM for beta-arbutin (inhibition of diphenolase activity, pH and temperature not specified in the publication); 1.42 mM for beta-arbutin (inhibition of monophenolase activity, pH and temperature not specified in the publication)
KM: 0.033 mM for deoxyarbutin (pH and temperature not specified in the publication); 3 mM for beta-arbutin (pH and temperature not specified in the publication)
kcat: 1.95 s-1 for deoxyarbutin (pH and temperature not specified in the publication); 3.77 s-1 for beta-arbutin (pH and temperature not specified in the publication)
Function: molecular dynamic computational simulations of tyrosinase and the interaction of beta-arbutin, deoxyarbutin and their o-diphenol products with tyrosinase show how these ligands bind at the copper centre of tyrosinase, using enzyme crystal structure, PDB ID 2Y9W. The presence of an energy barrier in the release of the o-diphenol product of deoxyarbutin, which is not present in the case of beta-arbutin, together with the differences in polarity and, consequently differences in their interaction with water explain the differences in the kinetic behaviour of both compounds. The release of the o-diphenol product of deoxyarbutin from the active site might be slower than in the case of beta-arbutin, contributing to its oxidation to a quinone before being released from the protein into the water phase. Computational simulations of o-diphenol binding; physiological function (the enzyme is responsible for the browning of fruits, vegetables, fungi and crustaceans and is essential in the melanogenesis process of human skin pigmentation for protection from UV-induced damage. Nevertheless, its excessive accumulation can produce hyperpigmentation disorders such as freckles, solar lentigines, ephelide, and melasma)
Source tissue: commercial preparation
Names used: mushroom tyrosinase

Gomes, M.; Vieira, T.; Fundo, J.; Almeida, D. Polyphenoloxidase activity and browning in fresh-cut Rocha pear as affected by pH, phenolic substrates, and antibrowning additives (2014), Postharvest Biol. Technol., 91, 32-38 .
Organisms: Pyrus communis subsp. caucasica
Protein: A7J0M6 (cv. Rocha, from orchards located in the Western Region of Portugal)
Natural substrates and products: (+)-catechin hydrate + O2 -> ? + 2 H2O; 2 4-methylcatechol + O2 -> 2 4-methyl-1,2-benzoquinone + 2 H2O; 2 catechol + O2 -> 2 1,2-benzoquinone + 2 H2O; 2 L-dopa + O2 -> 2 dopaquinone + 2 H2O; caffeic acid + O2 -> ? + 2 H2O; chlorogenic acid + O2 -> ? + 2 H2O (best substrate); L-tyrosine + O2 -> dopaquinone + H2O; pyrogallol + O2 -> ? + 2 H2O
Substrates and products: (+)-catechin + O2 -> ? + 2 H2O (high activity); 2 4-methylcatechol + O2 -> 2 4-methyl-1,2-benzoquinone + 2 H2O (high activity); 2 catechol + O2 -> 2 1,2-benzoquinone + 2 H2O (high activity); chlorogenic acid + O2 -> ? + 2 H2O; L-tyrosine + O2 -> dopaquinone + H2O (low activity); substrate specificity, overview; pyrogallol + O2 -> ? + 2 H2O (low activity)
Inhibitors (-): 4-hexylresorcinol; ascorbic acid; calcium ascorbate; calcium chloride; calcium lactate; calcium propionate; pH-dependent inhibition of the enzyme; N-acetyl-L-cysteine
Function: physiological function (the enzyme is involved in browning of fruit slices)
pH optimum: pH optima for PPO activity depend on the phenolic substrates, overview; 5 (with catechol); 6 (with 4-methylcatechol); 7 (with dopamine, caffeic acid, and catechin); 8 (with pyrogallol)
pH range: 3-8 (PPO activity increases with pH from pH 3.0 to pH 7.0 and decreases slightly as pH increases from pH 7.0 to pH 8.0, but this general pattern is affected by the substrate, pH optima for PPO activity depend on the phenolic substrates, detailed overview)
Temperature optimum: 25 °C (assay at)
Names used: polyphenoloxidase; PPO

Ionita, E.; Gurgu, L.; Aprodu, I.; Stanciuc, N.; Dalmadi, I.; Bahrim, G.; Rapeanu, G. Characterization, purification, and temperature/pressure stability of polyphenol oxidase extracted from plums (Prunus domestica) (2017), Process Biochem., 56, 177-185 .
Organisms: Prunus domestica
Natural substrates and products: 2 4-methylcatechol + O2 -> 2 4-methyl-1,2-benzoquinone + 2 H2O; 2 catechol + O2 -> 2 1,2-benzoquinone + 2 H2O; 2 L-dopa + O2 -> 2 dopaquinone + 2 H2O; catechin + O2 -> ? + 2 H2O; chlorogenic acid + O2 -> ? + 2 H2O
Substrates and products: the enzyme shows no activity with caffeic acid, ferulic acid, 4-coumaric acid, p-cresol, and L-tyrosine
Inhibitors (-): ascorbic acid (30% inhibition at 0.5 mM, complete inhibition at 5 mM); Citric acid (24% inhibition at 0.5 mM, 32% inhibition at 5 mM); EDTA (11% inhibition at 0.5 mM, 15% inhibition at 5 mM); glycine (9% inhibition at 0.5 mM, 12% inhibition at 5 mM); L-cysteine (13% inhibition at 0.5 mM, 38% inhibition at 5 mM); enzyme-inhibitor binding structure and inhibition mechanism, overview; oxalic acid (16% inhibition at 0.5 mM, 31% inhibition at 5 mM); sodium chloride (10% inhibition at 0.5 mM, 12% inhibition at 5 mM); Sodium metabisulfite (13% inhibition at 0.5 mM, 38% inhibition at 5 mM)
Subunits: x * 65000, SDS-PAGE
pH optimum: 6
pH range: 5-7.5 (over 50% activity within this range, reduced activity above and below)
Temperature optimum: 25 °C
pH stability: 5-7 (purified enzyme, high stability in the pH range)
Thermal stability: the thermal inactivation follows a first-order kinetic model, with activation energy of Ea150.46 kJ/mol; 25-65 °C (purified enzyme, high stability in the pH range); 60-85 °C (enzyme inactivation kinetics, overview)
Stability: PPOextracted from plum shows stability at high pressure, with enzyme activation at 500 MPa
Purification: native enzyme 32.81fold by ammonium sulfate fractionation, hydrophobic interaction chromatography, and anion exchange chromatography
Names used: polyphenol oxidase; PPO

Singh, S.; Singh, D.; Kumar, S. Expression and biochemical analysis of codon-optimized polyphenol oxidase from Camellia sinensis (L.) O. Kuntze in E. coli (2016), Process Biochem., 59, 180-186 .
Organisms: Camellia sinensis
Protein: PPO (C0L3S4)
Natural substrates and products: 2 catechol + O2 -> 2 1,2-benzoquinone + 2 H2O; catechin + O2 -> ? + 2 H2O; epicatechin + O2 -> ? + 2 H2O; polyphenol oxidases (PPOs) are nuclear-encoded copper-containing metalloproteins involved in either the hydroxylation of monophenols to o-diphenols (EC 1.14.18.1, monophenol monoxinase, tyrosinase, and cresolase) or dehydrogenation of o-diphenols to o-quinones (EC1.10.3.1, diphenol oxygen oxidoreductase and catecholase). The enzyme from Camellia sinensis oxidizes epicatechins to yield theaflavins and thearubigins
Metals and ions: Cu2+ (a copper-containing enzyme, copper content of 0.880 atom/molecule of protein in recombinant refolded enzyme)
KM: enzyme kinetic analysis at different pH values, overview; 0.314 mM for epicatechin (pH and temperature not specified in the publication); 0.479 mM for catechin (pH and temperature not specified in the publication); 3.1 mM for catechol (pH and temperature not specified in the publication)
Source tissue: leaf
pH optimum: 5 (recombinant refolded enzyme)
Cloning: recombinant expression of codon-optimized CsPPO in Escherichia coli strain BL21(DE3), ectopic expression leads to the formation of inclusion bodies
Purification: recombinant refolded enzyme from Escherichia coli strain BL21(DE3) by nickel affinity chromatography
Renaturation: recombinant enzyme from inclusion bodies, extensive standardization of buffers and methods of refolding such as 1. dialysis, 2. on-column refolding, and 3. rapid dilution yield active PPO from solubilized inclusion bodies with copper content of 0.880 atom/molecule of protein, method development, detailed overview
Names used: CsPPO; polyphenol oxidase; PPO

Zheng, J.; Zhang, R.; Chen, Y.; Ye, X.; Chen, Q.; Shen, D.; Wang, Q. Synthesis of caffeic acid ester morpholines and their activation effects on tyrosinase (2017), Process Biochem., 62, 91-98 .
Organisms: Agaricus bisporus, Homo sapiens
Protein: TYR (P14679) [Homo sapiens]
Natural substrates and products: 2 L-dopa + O2 -> 2 dopaquinone + 2 H2O [Agaricus bisporus, Homo sapiens]; tyrosine + O2 -> dopaquinone + H2O [Agaricus bisporus, Homo sapiens]
Metals and ions: Cu2+ (a copper-containing enzyme) [Agaricus bisporus, Homo sapiens]
Activators (+): 2-morpholinoethyl (E)-3-(3,4-dihydroxyphenyl)acrylate (a caffeic acid-4-(2-hydroxyethyl) morpholine ester, activates mushroom tyrosinase activity dramatically, the activation of mushroom tyrosinase is noncompetitive) [Agaricus bisporus]; 2-morpholinoethyl (E)-3-(3,4-dihydroxyphenyl)acrylate (a caffeic acid-4-(2-hydroxyethyl) morpholine ester, increases tyrosinase activity in M14 cells in a dose-dependent manner) [Homo sapiens]; 3-morpholinopropyl (E)-3-(3,4-dihydroxyphenyl)acrylate (a caffeic acid-4-(2-hydroxyethyl) morpholine ester, increases tyrosinase activity in M14 cells in a dose-dependent manner) [Homo sapiens]; 3-morpholinopropyl (E)-3-(3,4-dihydroxyphenyl)acrylate (a caffeic acid-4-(3-hydroxypropyl) morpholine ester, activates mushroom tyrosinase activity dramatically the activation of mushroom tyrosinase is noncompetitive) [Agaricus bisporus]
Inhibitors (-): synthesis of caffeic acid ester morpholines and inhibitory effect on tyrosinase [Agaricus bisporus]
Source tissue: commercial preparation [Agaricus bisporus]; HL-7702 cell [Homo sapiens]; M14 cell [Homo sapiens]; melanocyte [Homo sapiens]; melanoma cell [Homo sapiens]
pH optimum: 6.8 (assay at) [Agaricus bisporus, Homo sapiens]
Temperature optimum: 30 °C (assay at) [Agaricus bisporus, Homo sapiens]
Names used: mushroom tyrosinase [Agaricus bisporus]

Pretzler, M.; Bijelic, A.; Rompel, A. Heterologous expression and characterization of functional mushroom tyrosinase (AbPPO4) (2017), Sci. Rep., 7, 1810 .
Organisms: Agaricus bisporus
Protein: PPO4 (C7FF05) (mushroom tyrosinase describes a mixture of isoenzymes containing a number of enzymatic side-activities)
Natural substrates and products: 2 L-dopa + O2 -> 2 dopaquinone + 2 H2O; L-tyrosine + O2 -> dopaquinone + H2O
Substrates and products: catechol + O2 -> ? (reaction of EC 1.10.3.1); dopamine + O2 -> ?; the proteolytically activated mushroom tyrosinase shows over 50% of its maximal activity in the range of pH 5-10 and accepts a wide range of substrates including mono- and diphenols, flavonols and chalcones. The activated AbPPO4 catalyzes both reactions observed for tyrosinase. The catechol oxidase activity proceeds typically with a rate two orders of magnitude faster than the hydroxylation and oxidation of monophenols. Of the tested substrates the enzyme exhibits the highest affinity and the lowest reaction rate for L-tyrosine. Activated AbPPO4 discriminates between enantiomers of tyrosine showing pronounced differences in the rate of the tyrosinase reaction. For tyrosine 1 mM of the L-enantiomer is converted at a rate of 1.22 U/mg, which is 2.58times faster than the rate on D-tyrosine. A slight increase in enantioselectivity is seen for the methyl ester of tyrosine; phenol + O2 -> ?; tyramine + O2 -> ?
Metals and ions: Cu2+ (a type III copper-containing metalloenzyme)
Activators (+): enzymatic activity may be induced in the reaction mixture by the addition of a ionic detergent, e.g. SDS; SDS (activates at 2 mM)
KM: 3.14 mM for L-tyrosine (pH 6.8, 25°C, recombinant enzyme); 4.65 mM for catechol (pH 6.8, 25°C, recombinant enzyme); 9.53 mM for tyramine (pH 6.8, 25°C, recombinant enzyme); 12.5 mM for phenol (pH 6.8, 25°C, recombinant enzyme); 15.2 mM for dopamine (pH 6.8, 25°C, recombinant enzyme); 26.1 mM for L-Dopa (pH 6.8, 25°C, recombinant enzyme)
kcat: 3.77 s-1 for L-tyrosine (pH 6.8, 25°C, recombinant enzyme); 11.3 s-1 for phenol (pH 6.8, 25°C, recombinant enzyme); 15.6 s-1 for tyramine (pH 6.8, 25°C, recombinant enzyme); 1080 s-1 for catechol (pH 6.8, 25°C, recombinant enzyme); 1810 s-1 for L-Dopa (pH 6.8, 25°C, recombinant enzyme); 2540 s-1 for dopamine (pH 6.8, 25°C, recombinant enzyme)
Specific activity: 1.22 µmol/min/mg (purified recombinant enzyme, substrate L-tyrosine, pH 6.8, 25°C)
Function: physiological function (tyrosinases are an ubiquitous group of copper-containing metalloenzymes that hydroxylate and oxidize phenolic molecules. Tyrosinase catalyzes the o-hydroxylation of monophenols (EC 1.14.18.1) and the oxidation of o-diphenols (cf. EC 1.10.3.1))
Source tissue: commercial preparation (mushroom tyrosinase); fruiting body (tyrosinase 4)
Post-translational modification: proteolytic modification (the latent recombinant tyrosinase 4 enzyme can be activated by limited proteolysis with proteinase K, which cleaves the polypeptide chain after K382, only one The latent enzyme can amino acid before the main in-vivo activation site. Activation by proteinase K is more efficient compared to activation by trypsin)
Variants: mutations relative to GQ354802 mRNA for the reference sequence for AbPPO4, Uniprot ID C7FF05 : C21T, T168C, T306C, T362C (V121A), T483C, A504C, G536A (S179N), A540C, T717C, T735C, G1089A, C1104T, C1131G, G1218A, C1359T, T1449C, C1458T, A1521G, C1650T, T1686C, T1704C, G1717A (V573I), G1783A (A595T) in the wild-type AbPPO4 and C21T, G97A (V33I), G133T (A45S), T168C, G301A (V101I), G324C, T362C (V121A), T483C, A504C, G536A (S179N), A540C, G563A (R188K), C618T, C620G (A207G), T171C, T735C, G1089A, C1131G, T1172A & C1173A (L391Q), G1783A (A595T) in the mutant AbPPO4DELTA(A436-A580). Construction of a truncated enzyme mutant encoding only the main domain of the tyrosinase up to residue S383, which does not exhibit any tyrosinase activity
Subunits: x * 52000, recombinant wild-type enzyme, SDS-PAGE
pH optimum: 6.8 (assay at)
pH range: 5-10 (the proteolytically activated mushroom tyrosinase shows over 50% of its maximal activity in the range of pH 5-10 and accepts a wide range of substrates including mono- and diphenols, flavonols and chalcones)
Temperature optimum: 25 °C (assay at)
pH stability: 5-10 (in the pH-range from pH 5-10 the enzyme retains more than 50% of its activity)
Storage: 4°C, purified recombinant detagged enzyme, after 1 year of storage in 10 mM HEPES, pH 7.5, the enzyme is still active
Crystal structure: purified recombinant detagged latent tyrosinase, X-ray diffraction structure determination and analysis. In contrast to the crystals obtained with the enzyme isolated from the natural source which contains two different chains in the asymmetric unit (one latent and one active protein) and does only form in the presence of sodium hexatungstotellurate(VI) (Na6[TeW6O24] x 22 H2O), the recombinant enzyme forms crystals containing exclusively the latent tyrosinase. The latent chain of AbPPO4 isolated from Agaricus bisporu, PDB ID 4OUA, chain B, is aligned with the heterologously produced protein, PDB ID 5M6B, chain B
Cloning: Agaricus bisporus possesses genes coding for six different tyrosinases (AbPPO1-AbPPO6), full-length gene AbPPO4 (1-565) DNA and amino acid sequence determination and analysis, recombinant expression of N-terminally GST-tagged tyrosinase 4 from gene AbPPO4 containing 23 mutations in Escherichia coli as latent enzyme
Purification: recombinant GST-tagged enzyme from Escherichia coli by glutathione affinity chromatography, followed by tag cleavage through specific protease HRV 3 C
Names used: AbPPO4; mushroom tyrosinase; polyphenol oxidase 4 (UniProt); tyrosinase 4

Lien, C.Y.; Chen, C.Y.; Lai, S.T.; Chan, C.F. Kinetics of mushroom tyrosinase and melanogenesis inhibition by N-acetyl-pentapeptides (2014), ScientificWorldJournal, 2014, 409783 .
Organisms: Agaricus bisporus
Natural substrates and products: 2 L-dopa + O2 -> 2 dopaquinone + 2 H2O; tyrosine + O2 -> dopaquinone + H2O
Inhibitors (-): Ac-KSRFR (N-acetyl-pentapeptide Ac-P2, mixed-type inhibition); Ac-KSSFR (N-acetyl-pentapeptide Ac-P3, mixed-type inhibition); Ac-RSRFK (N-acetyl-pentapeptide Ac-P1, mixed-type inhibition); Ac-RSRFS (N-acetyl-pentapeptide Ac-P4, mixed-type inhibition); kojic acid; mushroom tyrosinase and melanogenesis inhibition by N-acetyl-pentapeptides, inhibition kinetics, overview. The compounds inhibits melanogenesis and reduce the melanin content, e.g. in murine B16F10 cells
Ki: inhibition kinetics, kinetic analysis of N-acetyl-pentapeptides, overview
IC50: 0.00029 mM for Ac-RSRFS (pH 6.8, 25°C); 0.00075 mM for Ac-RSRFK (pH 6.8, 25°C); 0.00078 mM for Ac-KSRFR (pH 6.8, 25°C); 0.00081 mM for Ac-KSSFR (pH 6.8, 25°C)
Source tissue: commercial preparation
Names used: mushroom tyrosinase

Martinkova, L.; Chmatal, M. The integration of cyanide hydratase and tyrosinase catalysts enables effective degradation of cyanide and phenol in coking wastewaters (2016), Water Res., 102, 90-95 .
Organisms: Agaricus bisporus
Inhibitors (-): cyanide
Source tissue: fruit body
pH optimum: 7.4 (assay at)
Temperature optimum: 25 °C (assay at)
Application: environmental protection (the integration of cyanide hydratase and tyrosinase open up new possibilities for the bioremediation of wastewaters with complex pollution. Almost full degradation of free cyanide in the model and the real coking wastewaters is achieved by using a recombinant cyanide hydratase in the first step. The removal of cyanide, a strong inhibitor of tyrosinase, enables an effective degradation of phenols by this enzyme in the second step. Phenol is completely removed from a real coking wastewater within 20 h and cresols are removed by 66% under the same conditions)

Song, Y.; Zhang, Y.; Wang, Y.; Zhang, J.; Wang, F.; Chu, G.; Xiao, H.; Sun, X. Characterization of crude polyphenol oxidase activity in buckwheat sprouts (2021), Am. J. Biochem. Biotechnol., 17, 281-289.
Organisms: Fagopyrum esculentum
Substrates and products: 2 catechol + O2 -> 2 1,2-benzoquinone + 2 H2O (27.73% activity compared to pyrogallic acid); gallic acid + O2 -> ? (1.84% activity compared to pyrogallic acid); hydroquinone + O2 -> ? (9.34% activity compared to pyrogallic acid); pyrogallic acid + O2 -> ? (100% activity); resorcinol + O2 -> ? (9.69% activity compared to pyrogallic acid)
Metals and ions: Al3+ (132.91% activity at 0.5 mM); Ca2+ (about 108% activity at 0.5 mM); Cu2+ (the enzyme contains 2 copper ions and shows 144.33% and 165.6% activity at 5 and 50 mM, respectively); Mg2+ (127.5% activity at 50 mM)
Inhibitors (-): ascorbic acid (complete inhibition at 1 mM); Citric acid (36% residual activity at 60 mM); Cu2+ (about 90% residual activity at 0.5-1.0 mM); EDTA (56% residual activity at 30 mM); hydrogen sulfite (14% residual activity at 0.5 mM); L-cysteine (9.8% residual activity at 1 mM); Mg2+ (about 50% residual activity at 0.5-1.0 mM); sulfite (23.4% residual activity at 1.5 mM)
KM: 154 mM for pyrogallic acid (at pH 7.2 and 32°C); 175 mM for catechol (at pH 7.2 and 32°C)
Source tissue: sprout
pH optimum: 7.2
pH range: 5.8-8.5 (the enzyme activity increases linearly with pH between 5.8 and 7.0. The pH range of suitable activity is 7.0-7.4. When pH is 7.6, the enzyme activity decreases sharply to 73.19%, whereas the activity is 17.67% of the maximum activity when pH is 8.5)
Temperature optimum: 32 °C
Temperature range: 20-60 °C (when the temperature is lower than 32°C, the enzyme activity decreases rapidly with the decrease of temperature and when the temperature is higher than 32°C, the activity decreases, but the decrease is relatively moderate. At 20°C and 60°C, the activity is approximately 67% and 64% of the maximum, respectively)
Thermal stability: 90 °C (when heating to 90°C for 30 min, the enzyme activity can still maintain 23.1% activity)
Names used: polyphenol oxidase; PPO

Wang, F.; Xu, Z.; Wang, C.; Guo, Z.; Yuan, Z.; Kang, H.; Li, J.; Lu, F.; Liu, Y. Biochemical characterization of a tyrosinase from Bacillus aryabhattai and its application (2021), Int. J. Biol. Macromol., 176, 37-46.
Organisms: Priestia aryabhattai, Priestia aryabhattai TCCC 111983
Substrates and products: Acid Orange 74 + O2 -> ? (92.6% decolorization) [Priestia aryabhattai]; Adizol black B + O2 -> ? (94.6% decolorization) [Priestia aryabhattai]; carmine + O2 -> ? (93.7% decolorization) [Priestia aryabhattai, Priestia aryabhattai TCCC 111983]; chrysoidine G + O2 -> ? (almost 100% decolorization) [Priestia aryabhattai, Priestia aryabhattai TCCC 111983]; Crystal violet + O2 -> ? (97% decolorization) [Priestia aryabhattai]; erythrosine + O2 -> ? (89.2% decolorization) [Priestia aryabhattai, Priestia aryabhattai TCCC 111983]; L-dopa + 1/2 O2 -> dopaquinone + H2O [Priestia aryabhattai, Priestia aryabhattai TCCC 111983]; L-tyrosine + O2 -> dopaquinone + H2O [Priestia aryabhattai, Priestia aryabhattai TCCC 111983]; Reactive blue 19 + O2 -> ? (94.8% decolorization) [Priestia aryabhattai]
Metals and ions: Cu2+ (the enzyme contains copper. 0.002 mM CuCl2 is used in assay conditions) [Priestia aryabhattai]
Activators (+): Triton X-100 (126.4% activity at 5 mM) [Priestia aryabhattai]
Inhibitors (-): 2-mercaptoethanol (5.7% residual activity at 5 mM) [Priestia aryabhattai]; Ba2+ (85.9% residual activity at 5 mM) [Priestia aryabhattai]; Ca2+ (87.7% residual activity at 5 mM) [Priestia aryabhattai]; Co2+ (62.4% residual activity at 5 mM) [Priestia aryabhattai]; Cu2+ (22% residual activity at 5 mM) [Priestia aryabhattai]; dithiothreitol (8.9% residual activity at 5 mM) [Priestia aryabhattai]; EDTA (14.7% residual activity at 5 mM) [Priestia aryabhattai]; EGTA (8.9% residual activity at 5 mM) [Priestia aryabhattai]; Fe2+ (4.7% residual activity at 5 mM) [Priestia aryabhattai]; K+ (89.8% residual activity at 1 mM) [Priestia aryabhattai]; Mg2+ (88.3% residual activity at 5 mM) [Priestia aryabhattai]; Mn2+ (82.1% residual activity at 5 mM) [Priestia aryabhattai]; NaCl (the enzyme retains 81% and 47.9% of its original activity in 2 and 5 M NaCl, respectively) [Priestia aryabhattai]; Ni2+ (60.6% residual activity at 5 mM) [Priestia aryabhattai]; phenylmethylsulfonyl fluoride (79.9% residual activity at 5 mM) [Priestia aryabhattai]; SDS (89.1% residual activity at 5 mM) [Priestia aryabhattai]; Zn2+ (14.3% residual activity at 5 mM) [Priestia aryabhattai]
KM: 0.163 mM for L-tyrosine (at pH 5.0 and 60°C) [Priestia aryabhattai]; 0.288 mM for L-Dopa (at pH 5.0 and 60°C) [Priestia aryabhattai]
kcat: 2.545 s-1 for L-tyrosine (at pH 5.0 and 60°C) [Priestia aryabhattai]; 3.755 s-1 for L-Dopa (at pH 5.0 and 60°C) [Priestia aryabhattai]
Variants: E195A (the mutant has 7.85% of wild type activity) [Priestia aryabhattai]; N205A (the mutant has 3.29% of wild type activity) [Priestia aryabhattai]
Subunits: x * 34337, calculated from amino acid sequence [Priestia aryabhattai]; x * 35000, SDS-PAGE [Priestia aryabhattai]
pH optimum: 5 [Priestia aryabhattai]
pH range: 3-10 (the enzyme retains over 45% of the relative activity at pH 3.0-10.0) [Priestia aryabhattai]
Temperature optimum: 60 °C [Priestia aryabhattai]
Temperature range: 30-90 °C (the enzyme retains over 60% of the relative activity at 30°C-90°C. The enzyme exhibits 20% of its maximum activity at 0°C) [Priestia aryabhattai]
pH stability: 3-9 (the enzyme retains over 90% of its original activity at pH 7.0 after 10 d incubation at 4°C and over 60% of its initial activity at pH 3.0 and 9.0) [Priestia aryabhattai]
Thermal stability: 30-45 °C (the enzyme retains about 65% and 35% of the original activity after incubating for 20 min at 40°C and 45°C, respectively. The enzyme retains about 85% and 70% of the original activity after 2 h incubation at 30°C and 35°C, respectively) [Priestia aryabhattai]
Cloning: expressed in Escherichia coli BL21(DE3) cells [Priestia aryabhattai]
Purification: Ni-NTA agarose resin column chromatography, and Superdex 200 gel filtration [Priestia aryabhattai]
Names used: tyr [Priestia aryabhattai]